threonine synthase (Threonine synthase, THR4, UniProt P16120)

Organism: Saccharomyces cerevisiae S288C
EC: 4.2.3.1

Function
Catalyzes the gamma-elimination of phosphate from L-phosphohomoserine and the beta-addition of water to produce L-threonine.

Reactions catalysed
O-Phosphohomoserine + Water => Phosphate + L-Threonine